An enzyme

The enzyme described above: Transferred to 7.1.1.1
EC 1.6.1.2
Class: Oxidoreductases > Acting on NADH or NADPH > With NAD+ or NADP+ as acceptor

## Comment
* Transferred entry: NAD(P)+ transhydrogenase (Re/Si-specific). Now classified as EC 7.1.1.1, proton-translocating NAD(P)+ transhydrogenase

## History
* EC 1.6.1.2 created 1986, modified 2013, deleted 2023
